# ygxA to rrnD-5S operon

Organism: Bacillus subtilis 168
Source: SubtiWiki

Genes in order:
1. ygxA (BSU_08750): unknown
2. rrnD
3. 16S
4. rrnD
5. 23S
6. rrnD
7. 5S
